fanconi anemia group I protein
KEGG ortholog K10895
Symbol: FANCI

Pathways
* Fanconi anemia pathway (map03460)

Diseases
* Fanconi anemia (H00238)

Functional classification
* KEGG Orthology (KO) > Brite Hierarchies > Protein families: genetic information processing > DNA repair and recombination proteins
* DNA repair and recombination proteins > Eukaryotic type > DSBR (double strand breaks repair) > FA (Fanconi anemia) pathway > FANCD2-I complex

Genes in model organisms
* Homo sapiens (human): FANCI
* Mus musculus (house mouse): Fanci
* Drosophila melanogaster (fruit fly): FANCI
* Caenorhabditis elegans (nematode): fnci-1
* Arabidopsis thaliana (thale cress): AT5G49110
* Rattus norvegicus (rat): Fanci
* Danio rerio (zebrafish): fanci
* Oryza sativa japonica (Japanese rice): 4332794

References
* Smogorzewska A et al. Identification of the FANCI protein, a monoubiquitinated FANCD2 paralog required for DNA repair. Cell 129:289-301 (2007) doi:10.1016/j.cell.2007.03.009
